A KEGG ortholog group

Pathways
Motor proteins (map04814)
Amyotrophic lateral sclerosis (map05014)
Huntington disease (map05016)
Pathways of neurodegeneration - multiple diseases (map05022)

Diseases
Primary ciliary dyskinesia (H00564)
Spermatogenic failure (H01282)

Functional classification
KEGG Orthology (KO) > Brite Hierarchies > Protein families: signaling and cellular processes > Cilium and associated proteins
KEGG Orthology (KO) > Brite Hierarchies > Protein families: signaling and cellular processes > Cytoskeleton proteins
Cilium and associated proteins > Motile cilia and associated proteins > Dynein arm
Cytoskeleton proteins > Eukaryotic cytoskeleton proteins > Microtubules > Tubulin-binding proteins > Dyneins

The ortholog described above: dynein axonemal heavy chain
KEGG ortholog K10408
Symbol: DNAH

Genes in model organisms
Homo sapiens (human): DNAH14, DNAH2, DNAH5, DNAH6, DNAH8, DNAH9, DNAH10, DNAH12, DNAH1, DNAH3, DNAH7, DNAH17, DNAH11
Mus musculus (house mouse): Dnah7c, Dnah5, Dnah12, Dnah1, Dnah11, Dnah8, Dnah7b, Dnah9, Dnah14, Dnah2, Dnah6, Dnah3, Dnah10, Dnah7a, Dnah17
Drosophila melanogaster (fruit fly): Dhc62B, kl-2, Dhc98D, 3R:complement(27294286..>27322325) CG3339, Dhc93AB, Y:336381..>563165 kl-3, Y:complement(<22250..>137486) kl-5, Dhc36C, Dhc16F, 3R:complement(9651179..>9674643) Dhc1
Rattus norvegicus (rat): Dnah3, Dnah6, Dnah9, Dnah10, Dnah11, Dnah1, Dnah8, Dnah7, Dnah12, Dnah17, Dnah5, Dnah2, Dnah14
Danio rerio (zebrafish): dnah6, dnah1, dnah3, dnah5, dnah9, dnah5l, dnah9l, dnah2, dnah7, si:dkey-233k19.3, dnah10, dnah12

References
Zhang YJ et al. Identification of dynein heavy chain 7 as an inner arm component of human cilia that is synthesized but not assembled in a case of primary ciliary dyskinesia. J Biol Chem 277:17906-15 (2002) doi:10.1074/jbc.M200348200
Yagi T. Bioinformatic approaches to dynein heavy chain classification. Methods Cell Biol 92:1-9 (2009) doi:10.1016/S0091-679X(08)92001-X
